E3 ubiquitin ligase: HERC1 (HECT and RLD domain containing E3 ubiquitin protein ligase family member 1)
Species: Homo sapiens
Database: UbiBrowser, known E3 ligase substrates
Description: E3 family: HECT

Substrates (3):
- RAF1 (Raf-1 proto-oncogene, serine/threonine kinase): In vitro ubiquitylation assays indicate that C-RAF is a substrate of the E3 ubiquitin ligase HERC1; PMID 30140388
- SOX9 (SRY-box transcription factor 9): PMID 24155239
- TSC2 (TSC complex subunit 2): PMID 22199232
